MNXR168502: reaction in the MetaNetX namespace

Reaction: superoxide (MNXM1107906) + 2 H(+) (MNXM1) + Cr(3+) (MNXM46641) + 2 NADP(+) (MNXM5) = Cr(6+) (MNXM16698) + O2 (MNXM735438) + 2 NADPH (MNXM738702)
Mass and charge balanced.
Compounds:
- superoxide (MNXM1107906; chebi:18421), O2, charge -1, SMILES [O][O-]
- H(+) (MNXM1; mnx:PROTON), H, charge 1, SMILES [H+]
- Cr(3+) (MNXM46641; chebi:49544), Cr, charge 3, SMILES [Cr+3]
- NADP(+) (MNXM5; chebi:58349), C21H25N7O17P3, charge -3, SMILES NC(=O)C1=CC=C[N+]([C@@H]2O[C@H](COP(=O)([O-])OP(=O)([O-])OC[C@H]3O[C@@H](N4C=NC5=C4N=CN=C5N)[C@H](OP(=O)([O-])[O-])[C@@H]3O)[C@@H](O)[C@H]2O)=C1
- Cr(6+) (MNXM16698; chebi:33007), Cr, charge 6, SMILES [Cr+6]
- O2 (MNXM735438; chebi:15379), O2, charge 0, SMILES O=O
- NADPH (MNXM738702; chebi:57783), C21H26N7O17P3, charge -4, SMILES NC(=O)C1=CN([C@@H]2O[C@H](COP(=O)([O-])OP(=O)([O-])OC[C@H]3O[C@@H](N4C=NC5=C4N=CN=C5N)[C@H](OP(=O)([O-])[O-])[C@@H]3O)[C@@H](O)[C@H]2O)C=CC1

The same reaction in each source database:
- Rhea 44368: Cr(6+) + 2 NADPH + O2 = Cr(3+) + superoxide + 2 NADP(+) + 2 H(+)
